CD2-associated protein
KEGG ortholog K13738
Symbol: CD2AP

[Pathways]
- IgSF CAM signaling (map04517)
- Bacterial invasion of epithelial cells (map05100)

[Diseases]
- Focal segmental glomerulosclerosis (H00626)

[Functional classification]
- KEGG Orthology (KO) > Brite Hierarchies > Protein families: genetic information processing > Membrane trafficking
- KEGG Orthology (KO) > Brite Hierarchies > Protein families: signaling and cellular processes > Exosome
- Membrane trafficking > Protein recycling > Rab GTPases and associated proteins > Rab4 associated proteins
- Exosome > Exosomal proteins > Exosomal proteins of other body fluids (saliva and urine)

[Genes in model organisms]
- Homo sapiens (human): CD2AP
- Mus musculus (house mouse): Cd2ap
- Rattus norvegicus (rat): Cd2ap
- Danio rerio (zebrafish): cd2ap

[References]
- Monzo P et al. Clues to CD2-associated protein involvement in cytokinesis. Mol Biol Cell 16:2891-902 (2005) doi:10.1091/mbc.E04-09-0773
